Pathway: riboflavin biosynthesis
Organism: Frankia casuarinae (strain DSM 45818 / CECT 9043 / HFP020203 / CcI3)

Class: Cofactor biosynthesis

Sub-pathway: riboflavin from 2-hydroxy-3-oxobutyl phosphate and 5-amino-6-(D-ribitylamino)uracil
Step 1 of 2: 6,7-dimethyl-8-ribityllumazine synthase, gene ribH (Francci3_3185), UniProt Q2J850, EC 2.5.1.78
  (2S)-2-hydroxy-3-oxobutyl phosphate + 5-amino-6-(D-ribitylamino)uracil = 6,7-dimethyl-8-(1-D-ribityl)lumazine + phosphate + 2 H2O + H(+) [RHEA:26152]
  Evidence for the pathway: by sequence model
